Dermatan Sulfate
Homo sapiens, Comparative Toxicogenomics Database, MeSH D003871

Dermatan Sulfate results in decreased expression of mRNA:
- PDGFRA, PDGFRB (PMID 16945567)

Interactions in context:
- [Chondroitin Sulfates binds to Dermatan Sulfate] which binds to BDNF protein (PMID 15385557)
- [Dermatan Sulfate co-treated with SERPIND1 protein] results in decreased activity of F2 protein (PMID 11805133)
- [Chondroitin Sulfates binds to Dermatan Sulfate] which binds to FGF10 protein (PMID 15385557)
- [Chondroitin Sulfates binds to Dermatan Sulfate] which binds to FGF2 protein (PMID 15385557)
- [Chondroitin Sulfates binds to Dermatan Sulfate] which binds to GDNF protein (PMID 15385557)
- [Chondroitin Sulfates binds to Dermatan Sulfate] which binds to HBEGF protein (PMID 15385557)
- [Chondroitin Sulfates binds to Dermatan Sulfate] which binds to MDK protein (PMID 15385557)
- [Chondroitin Sulfates binds to Dermatan Sulfate] which binds to PTN protein (PMID 15385557)
- [Chondroitin Sulfates binds to Dermatan Sulfate] which binds to VEGFA protein (PMID 15385557)
